superpathway of geranylgeranyl pyrophosphate biosynthesis II (via MEP)

Organisms with evidence: Glycine max, Arabidopsis thaliana
Source: PlantCyc 17.0

Reactions in order:
[trans, trans-farnesyl pyrophosphate biosynthesis]
1. prenyl pyrophosphate + 3-methylbut-3-en-1-yl pyrophosphate => geranyl pyrophosphate + pyrophosphate (EC 2.5.1.1; GPPSYN-RXN)
   enzyme: dimethylallyltranstransferase [Arabidopsis thaliana], encoded by FPS1 (AT5G47770); evidence: PMID 8631820, 7858223. Note: The Arabidopsis thaliana gene FPS1 was shown to complement the mutant phenotype of the Saccharomyces cerevisiae mutant strain CC25 which bears a leaky mutation (erg20) preventing the condensation of GPP with IPP to form FPP, resulting in a lethal phenotype. The complementation experiment therefore demonstrates the ability of FPS to catalyze the conversion of GPP into FPP. Moreover, the Arabidopsis gene was also able to complement another S. cerevisiae mutant strain (DD163) where the FPP synthase gene was fully disrupted, showing that the FPS1 catalyzes both IPP condensation steps.
   enzyme: geranylpyrophosphate synthase [Arabidopsis thaliana], encoded by GPPS (AT2G34630); evidence: PMID 11069698. Note: The Arabidopsis thaliana protein encoded by the GPPS gene was expressed in E. coli. Extracts of the bacteria recombinantly expressing the heterologous protein were shown to catalyze the condensation of DMAPP and IPP into GPP. The protein fused to the reporter GFP was shown to localize in the chloroplasts of Arabidopsis leaves. The enzyme was not able to accept any other allylic diphosphate substrates (GPP, FPP, GGPP) for prenyl condensation.
   enzyme: geranyl pyrophosphate synthase [Capsicum annuum], encoded by GGPS1-C; located in plastid; evidence: PMID 1303794, 7888631. Note: The enzyme was isolated by affinity chromatography and purified to homogeneity from Capsicum chromoplasts. It is a homodimeric enzyme. In chromoplasts, this protein behaves as an integral component of the phytoene synthase complex involved in superpathway of carotenoid biosynthesis in plants. The enzyme is devoid of isopentenyl pyrophosphate isomerase activity.
   enzyme: Z,Z-farnesyl pyrophosphate synthase [Solanum habrochaites], encoded by zFPS; evidence: PMID 19155349. Note: A cDNA clone was isolated from the glandular trichomes of Wild tomato Solanum habrochaites. The cDNA encodes a protein that can catalyze the conversion of 3-methylbut-3-en-1-yl pyrophosphate and prenyl pyrophosphate into (2Z,6Z)-farnesyl pyrophosphate. This gene bears homology to kaurene synthases and co-segrgates with SBS (santalene and bergamotene synthase). It is specifically expressed in the trichomes.
   enzyme: geranyl diphosphate synthase [Clarkia breweri], encoded by G-15940; evidence: PMID 11848932, 15031409. Note: GPP synthase (GPPS) catalyzes the synthesis of the C10 monoterpene geranyl diphosphate (GPP) from the C5 compounds isopentenyl diphosphate and dimethylallyl diphosphate. Clarkia breweri has a floral scent rich in monoterpenes and possesses a heterodimeric GPPS similar to the one reported from Mentha x piperita (peppermint). A cDNA encoding the small subunit of the enzyme was isolated from Clarkia breweri and shown to have 45% amino acid sequence identity to the Mentha x piperita GPPS small subunit. The Clarkia breweri small subunit was coexpressed with the large subunit from Mentha x piperita and had geranyl diphosphate synthase activity.
   enzyme: geranyl pyrophosphate synthase [Hevea brasiliensis], encoded by hbgg; evidence: PMID 12531482. Note: A cDNA of Hevea brasiliensis (hggp) was shown to encode for a protein with geranylgeranyl diphosphate synthase activity (GGPP synthase). The protein, expressed in E.coli and purified, has a broad pH profile with a wide optimum range around 8-9. The enzyme is inactive when assayed in metal-free buffer, and the activity is recovered upon addition of Mg2+ or Mn2+ to the reaction mixture (optima: 5 mM and 0.1 mM, respectively). The enzyme is predicted to be targeted to the chloroplast although this assertion has not been experimentally verified.
   enzyme: geranyl pyrophosphate synthase [Mentha x piperita], gene not recorded; inhibited by alendronate, pamidronate, zoledronate (competitive), herbicide 14A, minodronate (competitive), risedronate; evidence: PMID 11733504, 10557273, 14725857. Note: A protein complex with geranylpyrophosphate synthase (GPPS) activity isolated from peppermint (Mentha x piperita) is composed of two subunits: a large subunit resembling geranylgeranyl pyrophosphate synthases, and a small subunit that does not resemble any known prenyltransferases. Neither subunit is active in prenyltransfer catalysis when expressed alone ). The complex was inactive with GPP or farnesyl pyrophosphate (FPP) as cosubstrates and was therefore devoid of FPP and GGPP synthase activity. Although the complex was initially characterized as a heterodimer, a recent study has shown that most (~ 70%) of the catalytic activity coelutes with a heterotetramer (dimer of the heterodimeric form) whilst the heterodimer accounts for the remaining activity (~ 30%). A number of hybrid complexes were generated using the small subunit of GPPS with geranylgeranyldiphosphate synthases from Taxus Canadensis and Abies grandis (which normally forms homodimers). In both cases, the presence of the GPPS small subunit conferred the ability to the hybrid complexes to catalyze mostly the production of GPP from DMAPP and IPP, suggesting that the small subunit serves to bind to and constrict the GGPPS active site cavity, thereby restricting the ability to conduct elongation beyond the C10 stage.
   enzyme: dimethylallyltranstransferase [Artemisia annua], encoded by FPS1. Note: Catalyzes the sequential condensation of isopentenyl pyrophosphate with dimethylallyl pyrophosphate to form geranylpyrophosphate which leads to the final product farnesyl pyrophosphate.
   enzyme: dimethylallyltranstransferase [Arabidopsis thaliana], encoded by FPS2 (AT4G17190); evidence: PMID 8631820
2. geranyl pyrophosphate + 3-methylbut-3-en-1-yl pyrophosphate => (2E,6E)-farnesyl pyrophosphate + pyrophosphate (EC 2.5.1.10; FPPSYN-RXN)
   enzyme: geranyltranstransferase [Arabidopsis thaliana], encoded by FPS1 (AT5G47770); evidence: PMID 8631820, 7858223. Note: The Arabidopsis thaliana gene FPS1 was shown to complement the mutant phenotype of the Saccharomyces cerevisiae mutant strain CC25 which bears a leaky mutation (erg20) preventing the condensation of GPP with IPP to form FPP, resulting in a lethal phenotype. The complementation experiment therefore demonstrates the ability of FPS to catalyze the conversion of GPP into FPP. Moreover, the Arabidopsis gene was also able to complement another S. cerevisiae mutant strain (DD163) where the FPP synthase gene was fully disrupted, showing that the FPS1 catalyzes both IPP condensation steps.
   enzyme: farnesyl pyrophosphate synthase [Capsicum annuum], encoded by GGPS1-C; located in plastid; evidence: PMID 1303794, 7888631. Note: The enzyme was isolated by affinity chromatography and purified to homogeneity from Capsicum chromoplasts. It is a homodimeric enzyme. In chromoplasts, this protein behaves as an integral component of the phytoene synthase complex involved in superpathway of carotenoid biosynthesis in plants. The enzyme is devoid of isopentenyl pyrophosphate isomerase activity.
   enzyme: farnesyl diphosphate synthase [Solanum lycopersicum], encoded by LeFPS1 (SGN-U313326); evidence: PMID 10938353. Note: A cDNA was isolated from young tomato (Solanum lycopersicum) fruits. The cDNA was cloned and expressed in Escherichia coli where it was tested for farnesyl pyrophosphate synthetase activity in the prescence of geranyl diphosphate and isopentenyl diphosphate. The enzyme catalyzed the formation of farnesol. The molecular weight was determined at 39 kDa. This enzyme is involved in sterol and sesuiterperpene synthesis.
   enzyme: farnesyl diphosphate synthase [Ginkgo biloba], encoded by FPS; evidence: PMID 15528989. Note: The Ginkgo biloba gene FPS was shown to complement the mutant phenotype of the Saccharomyces cerevisiae mutant strain CC25 which bears a leaky mutation (erg20) preventing the condensation of GPP with IPP to form FPP, resulting in a lethal phenotype. The complementation experiment therefore demonstrates the ability of FPS to catalyze the conversion of GPP into FPP. Although it is postulated that the enzyme also catalyzes EC reaction 2.5.1.1, this has not been experimentally proven. The protein was postulated to be cytosolic.
   enzyme: farnesyl pyrophosphate synthase [Hevea brasiliensis], encoded by hbgg; evidence: PMID 12531482. Note: A cDNA of Hevea brasiliensis (hggp) was shown to encode for a protein with geranylgeranyl diphosphate synthase activity (GGPP synthase). The protein, expressed in E.coli and purified, has a broad pH profile with a wide optimum range around 8-9. The enzyme is inactive when assayed in metal-free buffer, and the activity is recovered upon addition of Mg2+ or Mn2+ to the reaction mixture (optima: 5 mM and 0.1 mM, respectively). The enzyme is predicted to be targeted to the chloroplast although this assertion has not been experimentally verified.
   enzyme: geranyltranstransferase [Arabidopsis thaliana], encoded by FPS2 (AT4G17190); evidence: PMID 8631820
[geranylgeranyl pyrophosphate biosynthesis]
3. (2E,6E)-farnesyl pyrophosphate + 3-methylbut-3-en-1-yl pyrophosphate => geranylgeranyl pyrophosphate + pyrophosphate (EC 2.5.1.29; FARNESYLTRANSTRANSFERASE-RXN)
   enzyme: geranylgeranyl pyrophosphate synthase [Capsicum annuum], encoded by GGPS1-C; located in plastid; evidence: PMID 1303794, 7888631. Note: The enzyme was isolated by affinity chromatography and purified to homogeneity from Capsicum chromoplasts. It is a homodimeric enzyme. In chromoplasts, this protein behaves as an integral component of the phytoene synthase complex involved in superpathway of carotenoid biosynthesis in plants. The enzyme is devoid of isopentenyl pyrophosphate isomerase activity.
   enzyme: farnesyltranstransferase [Arabidopsis thaliana], encoded by AT3G29430, AT3G32040
   enzyme: geranylgeranyl pyrophosphate synthase [Arabidopsis thaliana], encoded by GGPS4 (AT2G18640); evidence: PMID 10759500. Note: The Arabidopsis thaliana gene GGPS4 when expressed in recombinant E.coli was shown to encode for a protein catalyzing the condensation of farnesyl pyrophosphate (FPP) and isopentenyl pyrophosphate (IPP) to produce geranylgeranyl diphosphate (GGPP). In planta, this geranylgeranyl pyrophosphate synthase was shown to be localized in the endoplasmic reticulum of epidermal cells and leaf guard cells, most likely in its membrane.
   enzyme: geranylgeranyl pyrophosphate synthase [Arabidopsis thaliana], encoded by GGPS1 (AT4G36810); evidence: PMID 10759500, 8016276. Note: The Arabidopsis thaliana gene GGPS1 when expressed in recombinant E.coli was shown to encode for a protein catalyzing the condensation of farnesyl pyrophosphate (FPP) and isopentenyl pyrophosphate (IPP) to produce geranylgeranyl diphosphate (GGPP). In planta, the protein was shown to be localized in the chloroplasts of epidermal cells and leaf guard cells, and in the etioplasts of roots.
   enzyme: geranylgeranyl pyrophosphate synthase [Croton sublyratus], encoded by GGPP; evidence: PMID 10923851, 11217109. Note: A cDNA clone was isolated from leaf tissues of Croton sublyratus and recombinantly expressed in E.coli. The expressed protein contained the highly conserved aspartate-rich motif (DDXX(XX)D). The N-terminal residues have the chloroplast targeting peptide sequence. The cDNA encoded an enzyme that catalyzed the condensation of (2E,6E)-farnesyl diphosphate and isopentenyl diphosphate to produce geranylgeranyl diphosphate (GGPP).
   enzyme: geranylgeranyl diphosphate synthase [Arabidopsis thaliana], encoded by SPS1 (AT1G78510); located in endoplasmic reticulum; evidence: PMID 12437513, 15653808, 15784989. Note: The Arabidopsis thaliana SPS1 gene was shown to encode a protein with polyprenyl diphosphate synthase activity [PMID 12437513, 15653808]. This was assessed both by phenotypical complementation of the Schizosaccharomyces pombe mutant strain Δdps1 and Δdls1 (note that the recombinant protein was a 45-aminoacid mitochondrial targeting signal from Ppt1, which is known to be located in the mitochondria) and the purification and assay of a recombinant form of the protein. In the latter experiment, it was shown that the enzyme can use FPP or GGPP as substrate and catalyzes the formation of a variety of polyprenyl diphosphate products ranging from C25 (geranylgeranyl pyrophosphate) to C45 (all-trans-nonaprenyl diphosphate) (SPP) but the majority is released as SPP especially when GGPP is used as the substrate. Further enzyme characterization demonstrated that GGPP is preferred as a substrate over FPP. Arabidopsis thaliana possesses two isozymes that catalyze the same reaction. SPS2 supplies the precursor of the plastoquinone side-chain, while SPS1 contributes to the biosynthesis of the ubiquinone side-chain.
   enzyme: geranylgeranyl pyrophosphate synthase [Arabidopsis thaliana], encoded by GGPS6 (AT1G49530); evidence: PMID 9349257, 10759500. Note: The Arabidopsis thaliana gene GGPS6 when expressed in recombinant E.coli was shown to encode for a protein catalyzing the condensation of farnesyl pyrophosphate (FPP) and isopentenyl pyrophosphate (IPP) to produce geranylgeranyl diphosphate (GGPP). In the same study, Arabidopsis GGPS6 was expressed in a strain of E.coli containing all the metabolic E. uredovora genes required for the biosynthesis of carotenoids from GGPP. This systems uses a visible screen (yellow color) to determine the expression of a protein with geranylgeranyl pyrophosphate synthase activity such as AtGGPS6. In planta, the protein was shown to be localized in the mitochondria of hypocotyl epidermal cells.
   enzyme: geranylgeranyl pyrophosphate synthase [Hevea brasiliensis], encoded by hbgg; evidence: PMID 12531482. Note: A cDNA of Hevea brasiliensis (hggp) was shown to encode for a protein with geranylgeranyl diphosphate synthase activity (GGPP synthase). The protein, expressed in E.coli and purified, has a broad pH profile with a wide optimum range around 8-9. The enzyme is inactive when assayed in metal-free buffer, and the activity is recovered upon addition of Mg2+ or Mn2+ to the reaction mixture (optima: 5 mM and 0.1 mM, respectively). The enzyme is predicted to be targeted to the chloroplast although this assertion has not been experimentally verified.
   enzyme: geranylgeranyl diphosphate synthase [Arabidopsis thaliana], encoded by SPS2 (AT1G17050); located in chloroplast; evidence: PMID 15653808, 12437513, 15784989. Note: The Arabidopsis thaliana SPS2 gene was shown to encode a protein with polyprenyl diphosphate synthase activity. This was assessed by phenotypical complementation of the Schizosaccharomyces pombe mutant strains Δdps1 and Δdls1 (note that the recombinant protein was a 45-aminoacid mitochondrial targeting signal from Ppt1, which is known to be located in the mitochondria) and the purification and assay of a recombinant form of the protein. Arabidopsis thaliana possesses two isozymes that catalyze the same reaction. SPS2 supplies the precursor of the plastoquinone side-chain, while SPS1 contributes to the biosynthesis of the ubiquinone side-chain. Characterization of the enzyme in vitro shows that SPS2 can use FPP or GGPP as substrates and catalyzes the formation of a variety of polyprenyl diphosphate products ranging from C25 (geranylgeranyl pyrophosphate) to C45 (all-trans-nonaprenyl diphosphate) (SPP) but the majority is released as SPP, especially when GGPP is used as the substrate. GGPP is the preferred substrate over FPP for SPS2 and SPS1
   enzyme: geranylgeranyl pyrophosphate synthase [Arabidopsis thaliana], encoded by GGPS3 (AT3G14550); evidence: PMID 10759500. Note: The Arabidopsis thaliana gene GGPS3 when expressed in recombinant E.coli was shown to encode for a protein catalyzing the condensation of farnesyl pyrophosphate (FPP) and isopentenyl pyrophosphate (IPP) to produce geranylgeranyl diphosphate (GGPP). In planta, this geranylgeranyl pyrophosphate synthase was shown to be translocated into pea chloroplasts; a result that was confirmed by the detection of the GFP-fused protein in the chloroplasts of epidermal cells and leaf guard cells, and in the etioplasts of roots.
   enzyme: geranylgeranyl pyrophosphate synthase [Arabidopsis thaliana], encoded by GGPS2 (AT2G23800); evidence: PMID 10759500, 9150607. Note: The Arabidopsis thaliana gene GGPS2 when expressed in recombinant E.coli was shown to encode for a protein catalyzing the condensation of farnesyl pyrophosphate (FPP) and isopentenyl pyrophosphate (IPP) to produce geranylgeranyl diphosphate (GGPP). In the same study, Arabidopsis GGPS2 was expressed in a strain of E.coli containing all the metabolic E. uredovora genes required for the biosynthesis of carotenoids from GGPP. This systems uses a visible screen (yellow color) to determine the expression of a protein with geranylgeranyl pyrophosphate synthase activity such as AtGGPS2. In planta, the protein was shown to be localized in the endoplasmic reticulum of epidermal cells and leaf guard cells, most likely in its membrane.
[methylerythritol phosphate pathway I]
4. H+ + pyruvate + D-glyceraldehyde 3-phosphate => 1-deoxy-D-xylulose 5-phosphate + CO2 (EC 2.2.1.7; DXS-RXN)
   enzyme: 1-deoxy-D-xylulose 5-phosphate synthase [Arabidopsis thaliana], encoded by CLA1 (AT4G15560); evidence: PMID 10982425. Note: The Arabidopsis thaliana CLA1 gene was heterologously expressed in E. coli as a fusion protein (GST-CLA1). The fusion protein was tested for its ability to catalyze the formation of 1-deoxy-D-xylulose 5-phosphate (DXP) in the presence of pyruvate and glyceraldehyde-3-phosphate and thereby confirmed the DXP synthase activity of the protein. Additionally, the mutant plants cla1-1 display an albino phenotype (no chlorophyll production) which can be partially rescued by the supplementation of synthetic, non-phosphorylated DX (1-deoxy-D-xylulose) in the growth medium.
5. 1-deoxy-D-xylulose 5-phosphate + NADPH + H+ <=> 2-C-methyl-D-erythritol 4-phosphate + NADP+ (EC 1.1.1.267; DXPREDISOM-RXN)
   enzyme: 1-deoxy-D-xylulose 5-phosphate reductoisomerase [Arabidopsis thaliana], encoded by DXR (AT5G62790); located in chloroplast; evidence: PMID 12177470. Note: The Arabidopsis thaliana DXR gene was heterologously expressed in an E. coli lethal mutant defective in the dxr gene and shown to rescue the mutant phenotype. Rescue was achieved with two truncated version of the Arabidopsis DXR gene: a long version missing some of the N-terminal region (residues 55-477) and a shorter version missing the entire N-terminal region (residue 81-477). Importantly however, the longer version led to a more vigorous growth of the rescued cells, demonstrating that the N-terminal proline-rich region (residues 57-80) contains elements that are important for activity or stability of the protein when expressed in E. coli.
6. H+ + 2-C-methyl-D-erythritol 4-phosphate + CTP => 4-(cytidine 5'-diphospho)-2-C-methyl-D-erythritol + pyrophosphate (EC 2.7.7.60; 2.7.7.60-RXN)
   enzyme: 4-diphosphocytidyl-2C-methyl-D-erythritol synthase [Arabidopsis thaliana], encoded by MCT (AT2G02500); evidence: PMID 10841550. Note: The Arabidopsis thaliana MCT gene was heterologously expressed in E. coli. The recombinant protein was purified to homogeneity and shown to catalyze the transfer of a cytidyl phosphate group to 2C-methyl-D-erythritol 4-phosphate, a function also known as 4-diphosphocytidyl-2C-methyl-D-erythritol synthase activity. The enzyme was shown to be able to use several nucleotide triphosphates as substrates although CTP was by far the best substrate. Additionally, the recombinant enzyme demonstrated an absolute requirement for divalent cations (Mg2+ resulted in the highest activity).
7. 4-(cytidine 5'-diphospho)-2-C-methyl-D-erythritol + ATP => H+ + 2-phospho-4-(cytidine 5'-diphospho)-2-C-methyl-D-erythritol + ADP (EC 2.7.1.148; 2.7.1.148-RXN)
   enzyme: 4-diphosphocytidyl-2-C-methyl-D-erythritol kinase [Solanum lycopersicum], encoded by YchB; activated by Mg2+; evidence: PMID 10880567. Note: The Solanum lycopersicum (tomato) ortholog of the Escherichia coli ispE gene encodes a protein which phosphorylates the position 2 hydroxy group of 4-diphosphocytidyl-2C-methyl-D-erythritol. This was shown by heterologously expressing the tomato gene in Escherichia coli and purifying to homogeneity the recombinant gene product. The resulting protein was assayed and shown to have 4-diphosphocytidyl-2C-methyl-D-erythritol kinase activity. Divalent cations, preferably Mg2+, are required for activity. This enzyme was unable to catalyze the phosphorylation of isopentenyl monophosphate.
8. 2-phospho-4-(cytidine 5'-diphospho)-2-C-methyl-D-erythritol => 2-C-methyl-D-erythritol-2,4-cyclopyrophosphate + CMP (EC 4.6.1.12; RXN0-302)
   enzyme: 2C-methyl-D-erythritol 2,4-cyclodiphosphate synthase [Arabidopsis thaliana], encoded by IspF (AT1G63970); evidence: PMID 16231155. Note: The Arabidopsis thaliana IspF gene was heterologously expressed in an E. coli lethal mutant defective in the ispF gene and shown to rescue the mutant phenotype. Seedlings defective in the Arabidopsis gene display an albino phenotype containing less than 1% and about 2% of the wildtype chlorophylls and carotenoids content, respectively.
9. 2-C-methyl-D-erythritol-2,4-cyclopyrophosphate + a reduced flavodoxin => (E)-4-hydroxy-3-methylbut-2-en-1-yl pyrophosphate + an oxidized flavodoxin + H2O + H+ (EC 1.17.7.3; RXN-15878)
   no enzyme is linked to this step in the database
10. (E)-4-hydroxy-3-methylbut-2-en-1-yl pyrophosphate + a reduced flavodoxin => 3-methylbut-3-en-1-yl pyrophosphate + an oxidized flavodoxin + H2O (EC 1.17.7.4; RXN-24044)
   no enzyme is linked to this step in the database
11. 3-methylbut-3-en-1-yl pyrophosphate <=> prenyl pyrophosphate (EC 5.3.3.2; IPPISOM-RXN)
   enzyme: isopentenyl diphosphate isomerase [Arabidopsis thaliana], encoded by IPP2 (AT3G02780); evidence: PMID 9484444, 18303110. Note: The Arabidopsis thaliana IPP2 gene was heterologously expressed in E. coli. Clarified crude extracts containing IPP2 were shown to possess isopentenyl diphosphate (IPP) isomerase activity, well above background levels. This enzyme allows for the interconversion of IPP with dimethylallyldiphosphate (DMAPP). There is genetic evidence that this protein functions in the mevalonate pathway I (eukaryotes and bacteria) but not the MEP biosynthetic pathway.
   enzyme: isopentenyl-diphosphate delta-isomerase [Arabidopsis thaliana], encoded by IPP2 (AT3G02780); evidence: PMID 9484444, 18303110. Note: The Arabidopsis thaliana IPP2 gene was heterologously expressed in E. coli. Clarified crude extracts containing IPP2 were shown to possess isopentenyl diphosphate (IPP) isomerase activity, well above background levels. This enzyme allows for the interconversion of IPP with dimethylallyldiphosphate (DMAPP). There is genetic evidence that this protein functions in the mevalonate pathway I (eukaryotes and bacteria) but not the MEP biosynthetic pathway.
   enzyme: isopentenyl pyrophosphate isomerase [Capsicum annuum], gene not recorded. Note: The enzyme was isolated by affinity chromatography and purified to homogeneity from Capsicum chromoplasts. In chromoplasts, this protein behaves as an intergral component of the phytoene synthase complex involved in superpathway of carotenoid biosynthesis in plants. The enzyme is devoid of prenyltransferase activity.
   enzyme: isopentenyl diphosphate isomerase [Arabidopsis thaliana], encoded by IPP1 (AT5G16440); evidence: PMID 9484444, 18303110. Note: The Arabidopsis thaliana IPP1 gene was heterologously expressed in E. coli. Clarified crude extracts containing IPP1 were shown to possess isopentenyl diphosphate (IPP) isomerase activity, well above background levels. This enzyme allows for the interconversion of IPP with dimethylallyldiphosphate (DMAPP). There is genetic evidence that this protein functions in the mevalonate pathway I (eukaryotes and bacteria) but not the MEP biosynthetic pathway.
   enzyme: isopentenyl-diphosphate delta-isomerase [Arabidopsis thaliana], encoded by IPP1 (AT5G16440); evidence: PMID 9484444, 18303110. Note: The Arabidopsis thaliana IPP1 gene was heterologously expressed in E. coli. Clarified crude extracts containing IPP1 were shown to possess isopentenyl diphosphate (IPP) isomerase activity, well above background levels. This enzyme allows for the interconversion of IPP with dimethylallyldiphosphate (DMAPP). There is genetic evidence that this protein functions in the mevalonate pathway I (eukaryotes and bacteria) but not the MEP biosynthetic pathway.
12. (E)-4-hydroxy-3-methylbut-2-en-1-yl pyrophosphate + a reduced flavodoxin => prenyl pyrophosphate + an oxidized flavodoxin + H2O (EC 1.17.7.4; RXN-24043)
   no enzyme is linked to this step in the database
   follows step 9

Genes (26): FPS1, GPPS, GGPS1-C, zFPS, G-15940, hbgg, FPS2, LeFPS1, FPS, AT3G29430, GGPS4, GGPS1, GGPP, SPS1, GGPS6, AT3G32040, SPS2, GGPS3, GGPS2, CLA1, DXR, MCT, YchB, IspF, IPP2, IPP1

Identifier: PWY-5121
Pathway class: Diterpenoid Biosynthesis; Geranylgeranyl Diphosphate Biosynthesis
Sub-pathways: geranylgeranyl pyrophosphate biosynthesis; trans, trans-farnesyl pyrophosphate biosynthesis; methylerythritol phosphate pathway I
Linked pathways: geranylgeranyl pyrophosphate -> phytyl pyrophosphate biosynthesis -> ent-kaurene biosynthesis I -> superpathway of carotenoid biosynthesis in plants
References: PMID 18437529, 12427975, 11500541, 16183844

Summary:
Geranylgeranyl diphosphate (also known as geranylgeranyl pyrophosphate, or GGPP) is a crucial compound involved in the biosynthesis of a number of classes of metabolites and geranylgeranyl diphosphate is also used in posttranslational modifications of proteins (geranylgeranylation) which is important for membrane adhesion as well as the function of some proteins [PMID 11500541, 16183844]. In Arabidopsis, GGPP can be made in the cytosol, via mevalonate (shown in superpathway of geranylgeranyldiphosphate biosynthesis I (via mevalonate)) or in the plastid, via MEP, (depicted in this pathway). The GGPP made in these different locations has different fates. In plants, cytosolic GGPP is mainly used in the geranylgeranylation of proteins [PMID 12427975]. The GGPP synthesized in the plastids is an intermediate in the biosynthesis of essentail compounds such as chlorophylls, carotenoids, tocopherols, plastoquinones, and gibberellins [PMID 12427975], as well as a variety of secondary metabolites. GGPP may be synthesized from (2E,6E)-farnesyl diphosphate either by dedicated enzymes, such as the farnesyltranstransferase of Saccharomyces cerevisiae S288C, or by the action of polyprenyl transferases such as the solanesyl diphosphate synthase from Rhodobacter capsulatus or octaprenyl diphosphate synthase from Escherichia coli K12. It should be noted that the building blocks for (2E,6E)-farnesyl diphosphate are synthesized in different organisms by different pathways. While most eukaryotes and some bacteria use the mevalonate pathway I, most bacteria, as well as green algae utilize the methylerythritol phosphate pathway I (as described in the two superpathways superpathway of geranylgeranyldiphosphate biosynthesis I (via mevalonate) and superpathway of geranylgeranyl diphosphate biosynthesis II (via MEP)).
